Olfr31 (MGI:MGI:109304)
Organism: Mus musculus
Type: Gene Ontology causal activity model

Annotated activities:
- Or2t1 acts causally upstream of or within G protein-coupled receptor signaling pathway [sequence alignment: PMID 14611657]
- Or2t1 acts causally upstream of or within sensory perception of smell [sequence alignment: PMID 14611657]
- Or2t1 has olfactory receptor activity [sequence alignment: PMID 14611657]
Other statements:
- Or2t1 (located in membrane) [sequence alignment: PMID 14611657]